# Spi1 (Spi-1 proto-oncogene)

Organism: Mus musculus
Source: TRRUST v2
Content: regulatory links found by sentence-based text mining and checked by hand

Activated targets (22):
- Il9 (interleukin 9): PMID 22904310
- Med1 (mediator complex subunit 1): PMID 10210321
- Igh (immunoglobulin heavy chain complex): PMID 14993928
- Irf8 (interferon regulatory factor 8): PMID 24810486, 26054719
- Tnf (tumor necrosis factor): PMID 19646961, 22454293
- Ncf4 (neutrophil cytosolic factor 4): PMID 22454293
- Aif1 (allograft inflammatory factor 1): PMID 11861656
- Ncf1 (neutrophil cytosolic factor 1): PMID 22454293
- Il1b (interleukin 1 beta): PMID 22454293
- Pirb (paired Ig-like receptor B): PMID 21555536
- Igl (immunoglobulin lambda chain complex): PMID 14688320
- Csf1r (colony stimulating factor 1 receptor): PMID 16455978, 7964503, 19339695
- Scn8a (sodium channel, voltage-gated, type VIII, alpha): PMID 17924165
- Ptprc (protein tyrosine phosphatase receptor type C): PMID 11114304
- Fes (Fes proto-oncogene, tyrosine kinase): PMID 9368014
- Tlr4 (toll-like receptor 4): PMID 16093364
- Itga2b (integrin alpha 2b): PMID 10210321
- Ighm (immunoglobulin heavy constant mu): PMID 10435575, 8754855
- Ptgds (prostaglandin D2 synthase (brain)): PMID 18680724, 19181746
- Flt3 (FMS-like tyrosine kinase 3): PMID 24810486
- Ccl5 (C-C motif chemokine ligand 5): PMID 16707500
- Fcer1g (Fc receptor, IgE, high affinity I, gamma polypeptide): PMID 18629488

Repressed targets (5):
- Bcl2l11 (BCL2 like 11): PMID 23852375
- H2-Ab1 (histocompatibility 2, class II antigen A, beta 1): PMID 9442396
- Mmp13 (matrix metallopeptidase 13): PMID 9178763
- Mrc1 (mannose receptor, C type 1): PMID 9354684
- Oprm1 (opioid receptor, mu 1): PMID 14998994

Targets, direction not stated (13):
- Acp5 (acid phosphatase 5, tartrate resistant): PMID 11481336
- Cd1d1 (CD1d1 antigen): PMID 16002702
- Dcstamp (dendrocyte expressed seven transmembrane protein): PMID 17402846
- Elane (elastase, neutrophil expressed): PMID 8756629
- Elf1 (E74 like ETS transcription factor 1): PMID 20525788
- Il7r (interleukin 7 receptor): PMID 11869689, 15944284
- Itgb3 (integrin beta 3): PMID 18288635
- Mef2c (myocyte enhancer factor 2C): PMID 19169261
- Nfkb1 (nuclear factor of kappa light polypeptide gene enhancer in B cells 1, p105): PMID 25733685
- Ptpro (protein tyrosine phosphatase receptor type O): PMID 19167354
- Tal1 (T cell acute lymphocytic leukemia 1): PMID 9786909
- Tal2 (T cell acute lymphocytic leukemia 2): PMID 24086757
- Tec (tec protein tyrosine kinase): PMID 19843184, 9177279
